Pathway figure: Summary of GILZ's regulatory effects on the AKT pathway in BCR-ABL cells
Paper: GILZ inhibits the mTORC2/AKT pathway in BCR-ABL+ cells. S Joha, et al. Oncogene. 2012 Mar 15;31(11):1419-1430. PMC3312406, Figure 8
Possible Homo sapiens genes, matched automatically to the figure's text: BCL2L1, AKT2, BCL2, PIK3R4, PIK3R5, MLST8, PIK3CG, BAD, PIK3R6, RICTOR, PIK3R3, AKT1, MAPKAP1, BCL2L11, PIK3CB, PIK3CD, PIK3CA, AKT3, MTOR, TSC22D3, MCL1

Caption: Summary of GILZ's regulatory effects on the AKT pathway in BCR-ABL cells. (a) BCR-ABL activates AKT through PI3K and mTORC2. Phosphorylation of AKT at Ser473 inhibits Bim expression and apoptosis through Foxo3A. (b) GILZ interacts with mTORC2 and reduces AKT (Ser473) phosphorylation, leading to Bim expression and apoptosis.
